RBM8A (RNA binding motif protein 8A)
Signalling relations curated in SPIKE. Organism: Homo sapiens.

- Member of: Magoh-Y14 complex (complex)
- Interacts with: EIF4A3 (Y2H) [PMID 14730019, 17145710]; MAGOHB (Y2H) [PMID 16189514]; IKBKE (Y2H) [PMID 17145710, 17353931]; MAGOH (Y2H) [PMID 10662555, 17145710]; STAT3 [PMID 18503751]; CASC3 (Y2H) [PMID 17145710]; DPH1 (IP) [PMID 16189514]; UPF3B (IP) [PMID 12718880]; MCM7 (IP) [PMID 16189514]